Participants:
- 3-oxo-(9Z)-hexadecenoyl-[ACP]: GENERIC:14038; reactive part O-[S-3-oxo-(9Z-hexadecenoylpantetheine)-4'-phosphoryl]-L-serine residue (CHEBI:138406)
- NADPH [NADPH(4−)]: CHEBI:57783; formula C21H26N7O17P3, charge -4; SMILES NC(=O)C1=CN([C@@H]2O[C@H](COP(=O)([O-])OP(=O)([O-])OC[C@H]3O[C@@H](n4cnc5c(N)ncnc54)[C@H](OP(=O)([O-])[O-])[C@@H]3O)[C@@H](O)[C@H]2O)C=CC1
- H(+) [hydron]: CHEBI:15378; formula H, charge 1; SMILES [H+]
- (3R)-hydroxy-(9Z)-hexadecenoyl-[ACP]: GENERIC:14040; reactive part O-[S-(3R)-hydroxy-(9Z)-hexadecenoylpantetheine-4'-phosphoryl]-L-serine residue (CHEBI:138407)
- NADP(+) [NADP(3−)]: CHEBI:58349; formula C21H25N7O17P3, charge -3; SMILES NC(=O)c1ccc[n+]([C@@H]2O[C@H](COP(=O)([O-])OP(=O)([O-])OC[C@H]3O[C@@H](n4cnc5c(N)ncnc54)[C@H](OP(=O)([O-])[O-])[C@@H]3O)[C@@H](O)[C@H]2O)c1
Reaction SMILES (left to right): *N[C@@H](COP(=O)([O-])OCC(C)(C)[C@@H](O)C(=O)NCCC(=O)NCCSC(=O)CC(=O)CCCCC/C=C\CCCCCC)C(*)=O.NC(=O)C1=CN([C@@H]2O[C@H](COP(=O)([O-])OP(=O)([O-])OC[C@H]3O[C@@H](N4C=NC5=C4N=CN=C5N)[C@H](OP(=O)([O-])[O-])[C@@H]3O)[C@@H](O)[C@H]2O)C=CC1.[H+]>>*N[C@@H](COP(=O)([O-])OCC(C)(C)[C@@H](O)C(=O)NCCC(=O)NCCSC(=O)C[C@H](O)CCCCC/C=C\CCCCCC)C(*)=O.NC(=O)C1=CC=C[N+]([C@@H]2O[C@H](COP(=O)([O-])OP(=O)([O-])OC[C@H]3O[C@@H](N4C=NC5=C4N=CN=C5N)[C@H](OP(=O)([O-])[O-])[C@@H]3O)[C@@H](O)[C@H]2O)=C1
Status: approved, chemically balanced.

Enzymes curated in Swiss-Prot (1 proteins, 1 organisms):
- Escherichia coli (strain K12): fabG, 3-oxoacyl-[acyl-carrier-protein] reductase FabG (P0AEK2; physiological direction left-to-right; experimental; PMID:8910376)

Literature: PMID:8910376

These participants make up RHEA:54928: 3-oxo-(9Z)-hexadecenoyl-[ACP] + NADPH + H(+) = (3R)-hydroxy-(9Z)-hexadecenoyl-[ACP] + NADP(+)
